Chlorophyll degradation: steps and enzymes across species

Class: Porphyrin-containing compound metabolism. Curated in 6 organisms.

Members:
- Pheophorbide a oxygenase, chloroplastic (EC 1.14.15.17), 2 proteins: pheophorbide a + 2 reduced [2Fe-2S]-[ferredoxin] + O2 + 2 H(+) = red chlorophyll catabolite + 2 oxidized [2Fe-2S]-[ferredoxin]
- Chlorophyllase-1, chloroplastic (EC 3.1.1.14), 2 proteins: a chlorophyll + H2O = a chlorophyllide + phytol + H(+)
- Chlorophyllase-1 (EC 3.1.1.14), 1 protein: a chlorophyll + H2O = a chlorophyllide + phytol + H(+); chlorophyll a + H2O = phytol + chlorophyllide a + H(+)
- Chlorophyllase-2 (EC 3.1.1.14), 1 protein: a chlorophyll + H2O = a chlorophyllide + phytol + H(+); chlorophyll a + H2O = phytol + chlorophyllide a + H(+)
- Cytochrome P450 89A9 (EC 1.14.14.-), 1 protein: primary fluorescent chlorophyll catabolite + reduced [NADPH--hemoprotein reductase] + O2 = primary fluorescent dioxobilin-type chlorophyll catabolite + formate + oxidized [NADPH--hemoprotein reductase] + 2 H(+)
- pFDCC methylesterase MES16 (EC 3.1.1.-), 1 protein: methyl (indol-3-yl)acetate + H2O = (indol-3-yl)acetate + methanol + H(+); methyl (-)-jasmonate + H2O = jasmonate + methanol + H(+); primary fluorescent dioxobilin-type chlorophyll catabolite + H2O = O13(4)-desmethyl pFDCC + methanol + H(+)
- Red chlorophyll catabolite reductase, chloroplastic (EC 1.3.7.12), 1 protein: primary fluorescent chlorophyll catabolite + 2 oxidized [2Fe-2S]-[ferredoxin] = red chlorophyll catabolite + 2 reduced [2Fe-2S]-[ferredoxin] + 3 H(+)
- Chlorophyllase type 0 (EC 3.1.1.14), 1 protein: a chlorophyll + H2O = a chlorophyllide + phytol + H(+); chlorophyll a + H2O = phytol + chlorophyllide a + H(+)
- Chlorophyllase type 1 (EC 3.1.1.14), 1 protein: a chlorophyll + H2O = a chlorophyllide + phytol + H(+)
- Chlorophyllase type 2 (EC 3.1.1.14), 1 protein: a chlorophyll + H2O = a chlorophyllide + phytol + H(+)
- Red chlorophyll catabolite reductase 1, chloroplastic (EC 1.3.7.12), 1 protein: primary fluorescent chlorophyll catabolite + 2 oxidized [2Fe-2S]-[ferredoxin] = red chlorophyll catabolite + 2 reduced [2Fe-2S]-[ferredoxin] + 3 H(+)
- Red chlorophyll catabolite reductase (EC 1.3.7.12), 1 protein: primary fluorescent chlorophyll catabolite + 2 oxidized [2Fe-2S]-[ferredoxin] = red chlorophyll catabolite + 2 reduced [2Fe-2S]-[ferredoxin] + 3 H(+)
